CDP-diacylglycerol--glycerol-3-phosphate 3-phosphatidyltransferase (gene PGSA, UniProt A1AC64, HMDBP12713); also called Phosphatidylglycerophosphate synthase, PGP synthase

Organism: Escherichia coli APEC O1
EC: 2.7.8.5
Specific function: This protein catalyzes the committed step to the synthesis of the acidic phospholipids.
Domains: CDP-OH_P_transf (PF01066)

Pathways:
Glycerophospholipid metabolism (map00564); phosphatidylglycerol biosynthesis

Associated metabolites:
CDP-1

Gene Ontology:
Biological process: phosphatidylglycerol biosynthetic process
Cellular component: integral to membrane; plasma membrane
Molecular function: CDP-diacylglycerol-glycerol-3-phosphate 3-phosphatidyltransferase activity

References:
PMID 17293413